Pathway figure: Activation of the Akt signaling pathway by ST6GALNAC1 enables tumor cells to acquire stem cell stemness
Paper: Stimulative role of ST6GALNAC1 in proliferation, migration and invasion of ovarian cancer stem cells via the Akt signaling pathway. Wen-Yan Wang, et al. Cancer Cell Int. 2019;19:86. PMC6451308, F10
Automatic matches of the figure's words to Homo sapiens gene names (unchecked): AKT3, AKT1, CTNNB1, PIK3R3, ST6GALNAC1, PIK3CA, PIK3CB, PIK3R6, AKT2, PIK3CG, PIK3R4, PIK3R5, PIK3CD

Caption: Activation of the Akt signaling pathway by ST6GALNAC1 enables tumor cells to acquire stem cell stemness. ST6GALNAC1 promotes the phosphorylation of PI3K, Akt, and S6 and increases β-catenin transcription to activate the Akt signaling pathway and finally enables tumor cells to acquire stem cell stemness
